Automatic matches of the figure's words to Homo sapiens gene names (unchecked): HMGB1, IL1B, IL6
Automatic matches of the figure's words to Mus musculus gene names (unchecked): Hmgb1, Il1b, Il6

Caption: Maternal tabagism model of negative consequences on amniotic cells by the induction of RAGE-dependent sterile inflammation and gelatinase activity. Sterile inflammation is a key phenomenon of FM weakening, not only in physiological rupture, but also in pPROM. Exposure to tobacco during pregnancy is a well-known risk factor of pPROM. We demonstrated here that CSC induces an in vitro HMGB1 release by the amnion, a well-known danger signal. Then, this alarmin, a major ligand of RAGE, can induce a pro-inflammatory response (NF-κB activation and cytokine production) through the RAGE pathway in amniotic epithelial cells, which suggests the essential role of RAGE in FM rupture and pPROM. smart.servier.com was used to create the figure.
Paper: Cigarette Smoke Condensate Exposure Induces Receptor for Advanced Glycation End-Products (RAGE)-Dependent Sterile Inflammation in Amniotic Epithelial Cells. Helena Choltus, et al. Int J Mol Sci. 2021 Aug;22(15):8345. PMC8348034, F6
Pathway figure: Cigarette Smoke Condensate Exposure Induces Receptor for Advanced Glycation End-Products (RAGE)-Dependent Sterile Inflammation in Amniotic Epithelial Cells
